CggR regulon
Macrococcus caseolyticus JCSC5402, RegPrecise 3

Biological process: Glycolysis
Effector: Fructose-1,6-diphosphate
Regulator family: SorC
Regulator locus tag: MCCL_0520
Regulog: CggR - Staphylococcaceae
Regulator type: Transcription factor
Regulation mode: repressor
Size: 6 genes in 1 operons
Method: comparative genomics reconstruction; positions are relative to the first gene's start codon

Regulated operons:
- cggR-gap-pgk-tpiA-pgm-eno. Site: TTTTGACCCGAGTGGGACGAAT at -47 (score 5.9). Genes: cggR (MCCL_0520): Transcriptional regulator of central glycolytic gene, SorC family; gap (MCCL_0521): NAD-dependent glyceraldehyde-3-phosphate dehydrogenase (EC 1.2.1.12); pgk (MCCL_0522): Phosphoglycerate kinase (EC 2.7.2.3); tpiA (MCCL_0523): Triosephosphate isomerase (EC 5.3.1.1); pgm (MCCL_0524): 2,3-bisphosphoglycerate-independent phosphoglycerate mutase (EC 5.4.2.1); eno (MCCL_0525): Enolase (EC 4.2.1.11).
